microRNA: hsa-miR-3687
Species: Homo sapiens
Database: miRTarBase
Content: experimentally tested microRNA to target interactions; genes are those of the organism named

Weak evidence from CLASH, PMID 23622248 (3):
GARRE1, PPARGC1B, RAI1

Weak evidence from HITS-CLIP, PMID 19536157 (2):
- FLYWCH1 (FLYWCH-type zinc finger 1)
- GDF7 (growth differentiation factor 7)

Weak evidence from HITS-CLIP, PMID 23824327 (2):
- TTPAL (alpha tocopherol transfer protein like)
- ATXN3 (ataxin 3)

Weak evidence from PAR-CLIP, PMID 23592263 (1):
- MEMO1 (mediator of cell motility 1)

Weak evidence from PAR-CLIP, PMID 26701625 (3):
- AMH (anti-Mullerian hormone)
- PGAP4 (post-GPI attachment to proteins GalNAc transferase 4)
- U2AF2 (U2 small nuclear RNA auxiliary factor 2)

Weak evidence from PAR-CLIP, PMID 27292025 (2):
LDLR, MFGE8
